A KEGG ortholog group

[Diseases]
- Primary ciliary dyskinesia (H00564)
- Allergic rhinitis (H01360)

[Functional classification]
- KEGG Orthology (KO) > Brite Hierarchies > Protein families: genetic information processing > Transcription factors
- Transcription factors > Eukaryotic type > Helix-turn-helix > Fork head/winged helix tissue-specific regulators

This ortholog is forkhead box protein J1.
KEGG ortholog K09402
Symbol: FOXJ1

[Genes in model organisms]
- Homo sapiens (human): FOXJ1
- Mus musculus (house mouse): Foxj1
- Rattus norvegicus (rat): Foxj1
- Danio rerio (zebrafish): foxj1b, foxj1a

[References]
- You Y et al. Role of f-box factor foxj1 in differentiation of ciliated airway epithelial cells. Am J Physiol Lung Cell Mol Physiol 286:L650-7 (2004) PMID:12818891
